Reaction: Protein <=> L-Leucyl-tRNA
KEGG reaction R00166

Equation:
Protein <=> L-Leucyl-tRNA

Compounds:
- Protein (C00017, C2H4NO2R(C2H2NOR)n)
- L-Leucyl-tRNA (C02047, C21H32N6O11PR(C5H8O6PR)n)

Comment:
- incomplete reaction
